One subsystem of iRC1080, a genome-scale metabolic model of Chlamydomonas reinhardtii: 1 reaction and 1 gene.

1. UTP-glucose-1-phosphate uridylyltransferase (irreversible), EC 2.7.7.9, 2.7.7.64
   D-Glucose 1-phosphate + H+ + UTP -> Diphosphate + UDPglucose  (cytosol)
   Genes: CRv4_Au5_s4_g11868_t1

Subsystem: Starch and sucrose metabolism;Galactose metabolism